# Telbermin (USAN/INN)
KEGG drug D06058

## Properties
Formula: C1612H2568N500O498S44
Exact mass: 38305.8703
Mol weight: 38331.5495
Type: Peptide
Sequence: APMAEGGGQN HHEVVKFMDV YQRSYCHPIE TLVDIFQEYP DEIEYIFKPS CVPLMRCGGC CNDEGLECVP TEESNITMQI MRIKPHQGQH IGEMSFLQHN KCECRPKKDR ARQENPCGPC SERRKHLFVQ DPQTCKCSCK NTDSRCKARQ LELNERTCRC DKPRR (Disulfide bridge: 26-68, 57-102, 61-104, 117-135, 120-137, 139-158, 146-160, 51-60')

## Efficacy
Anti-ulcerative (foot)

## Comment
Angiogenesis, vascular reactivity (recombinant human endothelial growth factor)

## Cross-references
CAS: 205887-54-3
PubChem: 47207716
